U4/U6 small nuclear ribonucleoprotein PRP4
KEGG ortholog K12662
Symbol: PRPF4, PRP4

[Pathways]
  Spliceosome (map03040)

[Diseases]
  Retinitis pigmentosa (H00527)

[Functional classification]
  KEGG Orthology (KO) > Brite Hierarchies > Protein families: genetic information processing > Spliceosome
  Spliceosome > Complex B > U4/U6.U5 tri-snRNP components > U4/U6 snRNP specific factors

[Genes in model organisms]
  Homo sapiens (human): PRPF4
  Mus musculus (house mouse): Prpf4
  Drosophila melanogaster (fruit fly): U4-U6-60K
  Caenorhabditis elegans (nematode): prp-4
  Saccharomyces cerevisiae (budding yeast): PRP4
  Arabidopsis thaliana (thale cress): LIS
  Rattus norvegicus (rat): Prpf4
  Danio rerio (zebrafish): prpf4
  Schizosaccharomyces pombe (fission yeast): rna4
  Oryza sativa japonica (Japanese rice): 107275966, 4332861

[References]
  Ayadi L et al. Functional and structural characterization of the prp3 binding domain of the yeast prp4 splicing factor. J Mol Biol 284:673-87 (1998) PMID:9826507
